Caption: Tetrazolium dye reduction reflects the combinational effect of cell number, medium glucose supply and cellular glucose metabolic activity. WST-8: water-soluble tetrazolium-8. E: total enzyme activities. P.P.P: pentose phosphate pathway. 2-DG: 2-deoxyglucose. EGFRi: EGFR inhibitor. PMS: phenazinium methyl sulfate.
Paper: Cellular glucose metabolism is essential for the reduction of cell-impermeable water-soluble tetrazolium (WST) dyes. Linna Xie, et al. Int J Biol Sci. 2018;14(11):1535-1544. PMC6158726, F7
Pathway figure: Tetrazolium dye reduction reflects the combinational effect of cell number, medium glucose supply and cellular glucose metabolic activity
